Curated chemical-gene interactions, Comparative Toxicogenomics Database
Organism: organism not stated

Interactions in context:
- [ITGA7 protein binds to ITGB1 protein] which binds to the compound (PMID 21584882)
- Magnesium promotes the reaction [[ITGA7 protein binds to ITGB1 protein] which binds to the compound] (PMID 21584882)
- Magnesium promotes the reaction [Manganese promotes the reaction [[ITGA7 protein binds to ITGB1 protein] which binds to the compound]] (PMID 21584882)
- Manganese promotes the reaction [[ITGA7 protein binds to ITGB1 protein] which binds to the compound] (PMID 21584882)
- Manganese promotes the reaction [Magnesium promotes the reaction [[ITGA7 protein binds to ITGB1 protein] which binds to the compound]] (PMID 21584882)

Compound: invasin, Yersinia (MeSH C053476)
